A KEGG ortholog group

Pathways
Cell cycle - Caulobacter (map04112)

Functional classification
KEGG Orthology (KO) > Brite Hierarchies > Protein families: genetic information processing > Chromosome and associated proteins
Chromosome and associated proteins > Prokaryotic type > Chromosome partitioning proteins > Divisome proteins

This ortholog is cell division protein FtsQ.
KEGG ortholog K03589
Symbol: ftsQ

Genes in model organisms
Escherichia coli K-12 MG1655: ftsQ
Bacillus subtilis subsp. subtilis 168: divIB
Mycobacterium tuberculosis H37Rv: ftsQ
Pseudomonas aeruginosa PAO1: ftsQ
Synechocystis sp. PCC 6803: sll1632

Cross-references
COG: COG1589

References
Curtis PD and Brun YV. Getting in the loop: regulation of development in Caulobacter crescentus. Microbiol Mol Biol Rev 74:13-41 (2010) PMID:20197497 [Caulobacter]
Villanelo F et al. A model for the Escherichia coli FtsB/FtsL/FtsQ cell division complex. BMC Struct Biol 11:28 (2011) doi:10.1186/1472-6807-11-28
D'Ulisse V et al. Three functional subdomains of the Escherichia coli FtsQ protein are involved in its interaction with the other division proteins. Microbiology 153:124-38 (2007) doi:10.1099/mic.0.2006/000265-0
